Reaction: (1E,4S,5E,7R)-germacra-1(10),5-dien-11-ol (MNXM1363929) + H2O (WATER) = acetone (MNXM398) + (-)-geosmin (MNXM732943)
Mass and charge balanced.
Compounds:
- (1E,4S,5E,7R)-germacra-1(10),5-dien-11-ol (MNXM1363929; chebi:46734), C15H26O, charge 0, SMILES C/C1=C\CC[C@H](C)/C=C/[C@H](C(C)(C)O)CC1
- H2O (WATER; mnx:WATER), H2O, charge 0, SMILES [H]O[H]
- acetone (MNXM398; chebi:15347), C3H6O, charge 0, SMILES CC(C)=O
- (-)-geosmin (MNXM732943; chebi:46702), C12H22O, charge 0, SMILES C[C@H]1CCC[C@@]2(C)CCCC[C@]12O

The same reaction in each source database:
- KEGG: (1E,4S,5E,7R)-Germacra-1(10),5-dien-11-ol + H2O <=> Geosmin + Acetone
- MetaCyc: (1E,4S,5E,7R)-germacra-1(10),5-dien-11-ol + H2O = (-)-geosmin + acetone
- Rhea: (1E,4S,5E,7R)-germacra-1(10),5-dien-11-ol + H2O = (-)-geosmin + acetone
- ModelSEED: H2O + Germacradienol = Acetone + Geosmin

Names: germacradienol geosmin-lyase (acetone forming); R09487; geosmin synthase
EC numbers: 4.1.99.16 (geosmin synthase)
Source identifiers: KEGG R09487, MetaCyc RXN-12237, Rhea 30371, ModelSEED rxn16329
MetaNetX MNXR150543
